Kinetic measurements of one enzymatic reaction
Escherichia coli: fructose-bisphosphate aldolase (EC 4.1.2.13), fbaA (P0AB71). Source: Exploring substrate binding and discrimination in fructose1, 6-bisphosphate and tagatose 1,6-bisphosphate aldolases (PMID 10712619).
  - forward direction; rate law Michaelis-Menten; recombinant; pH 8, 30 °C; Km(D-Fructose 1,6-bisphosphate) 2.1e-05 ± 6e-06 M, kcat 1.8 ± 0.1333 s^-1, concentration(Hexacyanoferrate(III)) 0.002 M
  - forward direction; concentration(Hexacyanoferrate(III)) 0.002 M, Km(D-Fructose 1,6-bisphosphate) 3.2e-05 ± 4e-06 M, kcat 0.1 ± 0.0025 s^-1
  - forward direction; concentration(Hexacyanoferrate(III)) 0.002 M, Km(D-Fructose 1,6-bisphosphate) 0.0014 ± 4e-05 M, kcat 0.3667 ± 0.05 s^-1
  - forward direction; kcat 1.583 ± 0.1 s^-1, Km(D-Fructose 1,6-bisphosphate) 8.2e-05 ± 2e-05 M, concentration(Hexacyanoferrate(III)) 0.002 M
  - forward direction; concentration(Hexacyanoferrate(III)) 0.002 M, kcat 0.15 ± 0.003333 s^-1, Km(D-Fructose 1,6-bisphosphate) 4e-05 ± 1e-05 M
  - forward direction; kcat 0.75 ± 0.03333 s^-1, concentration(Hexacyanoferrate(III)) 0.002 M, Km(D-Fructose 1,6-bisphosphate) 4.3e-05 ± 7e-06 M

Reaction: D-Fructose 1,6-bisphosphate + Hexacyanoferrate(III) <-> D-Glyceraldehyde 3-phosphate + Hexacyanoferrate(II) + Hydroxypyruvaldehyde phosphate (SABIO-RK)
MetaNetX Reaction: MNXR130387